Organism: Homo sapiens
Source: HGNC, mainclass

Members (17):
SYT1, SYT10, SYT11, SYT12, SYT13, SYT14, SYT15, SYT16, SYT17, SYT2, SYT3, SYT4, SYT5, SYT6, SYT7, SYT8, SYT9

Category: Synaptotagmins